Pathway: isopentenyl diphosphate biosynthesis via DXP pathway
Organism: Paracidovorax citrulli (strain AAC00-1) (Acidovorax citrulli)

Class: Isoprenoid biosynthesis

Sub-pathway: isopentenyl diphosphate from 1-deoxy-D-xylulose 5-phosphate
Step 3 of 6: 4-diphosphocytidyl-2-C-methyl-D-erythritol kinase, gene ispE (Aave_3609), UniProt A1TT72, EC 2.7.1.148
  4-CDP-2-C-methyl-D-erythritol + ATP = 4-CDP-2-C-methyl-D-erythritol 2-phosphate + ADP + H(+) [RHEA:18437]
  Function: Catalyzes the phosphorylation of the position 2 hydroxy group of 4-diphosphocytidyl-2C-methyl-D-erythritol.
  Evidence for the pathway: by sequence model
